Reaction: UTP + Flavodoxin (reduced) - obsolete = dUTP + Flavodoxin (oxidized) - obsolete + H2O
Not balanced or not checked.

The same reaction in each source database:
- BiGG: DUTP C9H11N2O14P3 + H2O H2O + Flavodoxin (oxidized) - obsolete = UTP C9H11N2O15P3 + Flavodoxin (reduced) - obsolete

Names: Ribonucleoside-triphosphate reductase (UTP) (flavodoxin)

Source identifiers: BiGG RNTR4c
MetaNetX MNXR104080
